branched-chain α-keto acid dehydrogenase complex

Organism: Mycoplasma genitalium G37
Source: MgenCyc 16.0

Identifier: PWY_5046
Pathway class: Pathway
